SC 514
Mus musculus, Comparative Toxicogenomics Database, MeSH C477523

SC 514 results in increased expression of mRNA:
- Ikbkb, Ptgs2 (PMID 17407152)

SC 514 results in decreased expression of mRNA:
- Socs3 (PMID 17407152)

Interactions in context:
- SC 514 inhibits the reaction [Cocaine results in increased expression of CCL2 protein] (PMID 20354174)
- SC 514 inhibits the reaction [Silicon Dioxide results in increased expression of HMGB1 protein] (PMID 27616297)
